OptFlux repository model iCyn731: Glycerolipid metabolism
Organism: an organism that the file does not name
4 reactions and 4 genes.
The model file names no subsystems; reactions are grouped by the subsystem or pathway that their identifiers have in BiGG, VMH, KEGG or MetaCyc, so a group may be only a fragment of its pathway.

- H2O + Glyceride <-> H+ + Glycerol + Carboxylic acid in the cytosol. Glycerol-ester acylhydrolase (EC 3.1.1.23), encoded by Cyan7425_3067.
- NAD + Glycerol <-> NADH + H+ + Glycerone in the cytosol. Glycerol:NAD+ oxidoreductase (EC 1.1.1.6), encoded by Cyan7425_3601.
- NADP + Glycerol <-> H+ + NADPH + D-Glyceraldehyde in the cytosol. Glycerol:NADP+ oxidoreductase (EC 1.1.1.1), encoded by Cyan7425_4050.
- H2O + NAD + D-Glyceraldehyde -> NADH + 2 H+ + Glycerate in the cytosol. D-Glyceraldehyde:NAD+ oxidoreductase (EC 1.2.1.3), encoded by Cyan7425_1966.

Genes: Cyan7425_3601, Cyan7425_1966, Cyan7425_3067, Cyan7425_4050